FMR1: pathway-derived functional interactions
Reactome functional interaction network. Organism: Homo sapiens.

FMR1 is acted on by [expression control] USF1, USF2.